Importers

Organism: Bacillus subtilis 168
Source: SubtiWiki functional category

Genes and their functions:
- araN (BSU_28750): uptake of α-1,5-arabinooligosaccharides
   product: α-1,5-arabinooligosaccharide ABC transporter (sugar-binding protein)
   localization: cell membrane (via araP-araQ) [PMID 10092453]
- araP (BSU_28740): uptake of -1,5-arabinooligosaccharides
   product: -1,5-arabinooligosaccharide ABC transporter (integral membrane protein)
   localization: cell membrane [PMID 10092453]
- araQ (BSU_28730): uptake of -1,5-arabinooligosaccharides
   product: -1,5-arabinooligosaccharide ABC transporter (integral membrane protein)
   localization: cell membrane [PMID 10092453]
- frlM (BSU_32580): uptake of sugar amines
   product: fructosevaline ABC transporter (permease)
   localization: cell membrane [PMID 10092453]
- frlN (BSU_32590): uptake of sugar amines
   product: fructosevaline ABC transporter (permease)
   localization: cell membrane [PMID 10092453]
- frlO (BSU_32600): uptake of sugar amines
   product: fructosevaline ABC transporter (binding protein)
   reaction: binding of fructosevaline [PMID 41165420]
   localization: membrane associated (via frlM-frlN) [PMID 10092453, 18763711]
- frlP (BSU_32550): uptake of sugar amines
   product: fructosevaline ABC transporter (ATP-binding protein)
   reaction: ATP hydrolysis [PMID 41165420]
   modification: phosphorylated on Ser-3 [PMID 20509597]
   localization: membrane associated (via frlM-frlN) [PMID 10092453, 18763711]
- ganP (BSU_34150): uptake of galactotriose
   product: galactotriose ABC transporter (permease)
   localization: cell membrane [PMID 10092453]
- ganS (BSU_34160): uptake of galactotriose
   product: galactotriose ABC transporter, binding protein
   localization: cell membrane (via ganP-ganQ) [PMID 10092453]
- mdxE (BSU_34610): maltodextrin utilization
   product: maltodextrin ABC transporter, binding protein
   localization: cell membrane (according to UniProt)
- mdxF (BSU_34600): maltodextrin utilization
   product: maltodextrin ABC transporter, permease
   localization: cell membrane (according to UniProt)
- mdxG (BSU_34590): maltodextrin utilization
   product: maltodextrin ABC transporter, permease
   localization: cell membrane (according to UniProt)
- melC (BSU_30290): uptake of melibiose and raffinose
   product: sugar ABC transporter
   localization: cell membrane [PMID 10092453]
- melD (BSU_30280): uptake of melibiose and raffinose
   product: ABC transporter (permease)
   localization: cell membrane [PMID 10092453]
- melE (BSU_30270): uptake of melibiose and raffinose
   product: ABC transporter (binding protein)
   reaction: binding of melibiose and raffinose [PMID 31138628]
   localization: extracellular (signal peptide), associated to the cell membrane (via melC-melD) [PMID 18957862, 10092453]
- msmX (BSU_38810): uptake of maltodextrin, melibiose (probably), and galactooligosaccharides
   product: multiple sugar ABC transporter (ATP-binding protein)
- nupN (BSU_31540): uptake of guanosine
   product: lipoprotein, part of guanosine transporter
   localization: cell membrane (according to UniProt),  membrane associated [PMID 18763711]
- nupO (BSU_31550): uptake of guanosine
   product: ABC transporter for guanosine
   localization: associated to the membrane (via nupP-nupQ) [PMID 10092453]
- nupP (BSU_31560): uptake of guanosine
   product: ABC transporter for guanosine
   localization: cell membrane [PMID 10092453]
- nupQ (BSU_31570): uptake of guanosine
   product: ABC transporter for guanosine
   localization: cell membrane [PMID 10092453]
- rbsA (BSU_35940): ribose uptake
   product: ribose ABC transporter (ATP-binding protein)
   EC: 3.6.3.17
   reaction: ATP + D-ribose + H2O => ADP + D-ribose + H+ + phosphate (according to UniProt)
   localization: attached to the cell membrane (via rbsC-rbsD) [PMID 10092453]
- rbsB (BSU_35960): ribose uptake
   product: ribose ABC transporter (binding protein)
   localization: extracellular (signal peptide), lipid modification as retention signal [PMID 18957862]; attached to the cell membrane (via rbsC-rbsD) [PMID 10092453]
- rbsC (BSU_35950): ribose uptake
   product: ribose ABC transporter (permease)
   localization: cell membrane [PMID 10092453]
- rbsD (BSU_35930): ribose uptake
   product: ribose ABC transporter (membrane protein)
   reaction: β-D-ribopyranose => β-D-ribofuranose (according to UniProt)
   localization: cell membrane [PMID 10092453]
- rhiF (BSU_06980): uptake of rhamnose oligosaccharides
   product: rhamnose oligosaccharide ABC transporter
   localization: cell membrane [PMID 10092453]
- rhiG (BSU_06990): uptake of rhamnose oligosaccharides
   product: rhamnose oligosaccharide ABC transporter
   localization: cell membrane [PMID 10092453]
- rhiL (BSU_06970): uptake of rhamnose oligosaccharides
   product: rhamnose oligosaccharide ABC transporter
   localization: associated to the membrane (via rhiF-rhiG) [PMID 10092453]
- ytcP (BSU_30170): uptake of polygalacturonan and rhamnogalacturonan
   product: polygalacturonan and rhamnogalacturonan ABC transporter (permease)
   localization: cell membrane [PMID 10092453]
- ytcQ (BSU_30160): uptake of polygalacturonan and rhamnogalacturonan
   product: polygalacturonan and rhamnogalacturonan ABC transporter (solute-binding lipoprotein)
   localization: associated to the membrane (via ytcP-yteP) [PMID 10092453]
- yteP (BSU_30135): uptake of polygalacturonan and rhamnogalacturonan
   product: polygalacturonan and rhamnogalacturonan ABC transporter (permease)
   localization: cell membrane [PMID 10092453]
- artP (BSU_23980): arginine uptake
   product: high affinity arginine ABC transporter (binding protein)
   reaction: binding of extracellular arginine
   localization: attached to the membrane via artQ [PMID 10092453]; extracellular (signal peptide) [PMID 18957862], membrane [PMID 18763711]
- artQ (BSU_23970): arginine uptake
   product: high affinity arginine ABC transporter (permease)
   reaction: transport of arginine
   localization: cell membrane [PMID 18763711]
- artR (BSU_23960): arginine uptake
   product: high affinity arginine ABC transporter (ATP-binding protein)
   localization: cell membrane (via artQ)
- glnH (BSU_27440): glutamine uptake
   product: glutamine ABC transporter (binding protein)
   localization: attached to the membrane via glnM-glnP [PMID 10092453]
- glnM (BSU_27450): glutamine uptake
   product: glutamine ABC transporter (membrane protein)
   localization: cell membrane [PMID 10092453]
- glnP (BSU_27460): glutamine uptake
   product: glutamine ABC transporter (membrane protein)
   localization: cell membrane [PMID 10092453]
- glnQ (BSU_27430): glutamine uptake
   product: glutamine ABC transporter (ATP-binding protein)
   localization: attached to the membrane via glnM-glnP [PMID 10092453]
- metN (BSU_32750): methionine uptake
   product: methionine ABC transporter (ATP-binding protein)
   EC: 3.6.3.-
   localization: associated to the cell membrane, via metP [PMID 10092453, 18763711]
- metP (BSU_32740): methionine uptake
   product: methionine ABC transporter, permease
   reaction: uptake of methionine
   localization: cell membrane [PMID 10092453]
- metQ (BSU_32730): methionine uptake
   product: methionine ABC transporter (binding lipoprotein)
   reaction: binding of external methionine
   localization: associated to the cell membrane, via metP [PMID 10092453, 18763711]; extracellular (signal peptide) [PMID 18957862],  lipid modification as retention signal
- tcyA (BSU_03610): cystine uptake
   product: cystine and diaminopimelate ABC transporter (binding protein)
   reaction: uptake of cystine and diaminopimelate [PMID 29995990]
   localization: attached to the membrane via tcyB [PMID 10092453]
- tcyB (BSU_03600): cystine and diaminopimelate uptake
   product: cystine and diaminopimelate ABC transporter (permease), membrane protein
   reaction: uptake of cystine and diaminopimelate [PMID 29995990]
   localization: membrane protein [PMID 10092453, 18763711]
- tcyC (BSU_03590): cystine and diaminopimelate uptake
   product: cystine and diaminopimelate ABC transporter, ATP-binding protein
   reaction: uptake of cystine and diaminopimelate [PMID 29995990]
   localization: attached to the membrane via tcyB [PMID 10092453]
- tcyJ (BSU_29380): cystine and cysteinopantetheine uptake
   product: cystine and cysteinopantetheine ABC transporter (binding protein)
   reaction: binding of cystine and cysteinopantetheine (for transport) [PMID 39194188]
   localization: attached to the membrane via tcyL-tcyM [PMID 10092453]
- tcyK (BSU_29370): cystine and cysteinopantetheine uptake
   product: cystine and cysteinopantetheine ABC transporter (binding protein)
   reaction: binding of cystine and cysteinopantetheine (for uptake) [PMID 39194188]
   localization: attached to the membrane via tcyL-tcyM [PMID 10092453]
- tcyL (BSU_29360): cystine and cysteinopantetheine uptake
   product: cystine and cysteinopantetheine ABC transporter (permease)
   reaction: uptake of cystine and cysteinopantetheine [PMID 39194188]
   localization: cell membrane [PMID 10092453]
- tcyM (BSU_29350): cystine and cysteinopantetheine uptake
   product: cystine and cysteinopantetheine ABC transporter (permease)
   reaction: uptake of cystine and cysteinopantetheine [PMID 39194188]
   localization: cell membrane [PMID 10092453]
- tcyN (BSU_29340): cystine and cysteinopantetheine uptake
   product: cystine and cysteinopantetheine ABC transporter (ATP-binding protein)
   reaction: hydrolysis of ATP for the uptake of cystine and cysteinopantetheine [PMID 39194188]
   localization: attached to the membrane via tcyL-tcyM [PMID 10092453]
- yxeM (BSU_39500): uptake and utilization of S-(2-succino)cysteine
   product: putative S-(2-succino)cysteine ABC transporter (binding protein)
   localization: associated to the membrane (via yxeN) [PMID 10092453]
- yxeN (BSU_39490): uptake and utilization of S-(2-succino)cysteine
   product: putative S-(2-succino)cysteine ABC transporter (permease)
   localization: cell membrane (according to UniProt)
- yxeO (BSU_39480): uptake and utilization of S-(2-succino)cysteine
   product: putative S-(2-succino)cysteine ABC transporter (ATP-binding protein)
   localization: cell membrane (according to UniProt)
- appA/1 (BSU_11381): unknown
   product: oligopeptide ABC transporter
   localization: attached to the cell membrane (via appB-appC) [PMID 10092453]
- appA/2 (BSU_11382): unknown
   product: oligopeptide ABC transporter
- appB (BSU_11390): uptake of oligopeptides
   product: oligopeptide ABC transporter (permease)
   localization: cell membrane [PMID 10092453]
- appC (BSU_11400): uptake of oligopeptides
   product: oligopeptide ABC transporter (permease)
   localization: cell membrane [PMID 10092453, 18763711]
- appD (BSU_11360): uptake of oligopeptides
   product: oligopeptide ABC transporter (ATP-binding protein))
   localization: attached to the cell membrane (via appB-appC) [PMID 10092453]
- appF (BSU_11370): uptake of oligopeptides
   product: oligopeptide ABC transporter (ATP-binding protein)
   localization: attached to the cell membrane (via appB-appC) [PMID 10092453]
- dppB (BSU_12930): uptake of dipeptides
   product: dipeptide ABC transporter (permease)
   localization: cell membrane [PMID 10092453]
- dppC (BSU_12940): uptake of dipeptides
   product: dipeptide ABC transporter (permease)
   localization: cell membrane [PMID 10092453]
- dppD (BSU_12950): uptake of dipeptides
   product: dipeptide ABC transporter (ATP-binding protein)
   localization: attached to the cell membrane (via dppB-dppC) [PMID 10092453]
- dppE (BSU_12960): uptake of dipeptides
   product: dipeptide ABC transporter (dipeptide-binding protein)
   localization: attached to the cell membrane (via dppB-dppC) [PMID 10092453, 18763711]
- oppA (BSU_11430): initiation of sporulation, competence development
   product: oligopeptide ABC transporter (binding protein)
   reaction: required for the uptake of quorum sensing peptides such as phrH [PMID 21908671]
   modification: phosphorylation on (Tyr-301 OR Tyr-303) AND Thr-470 [PMID 17218307]
   localization: attached to the cell membrane (via oppB-oppC) [PMID 10092453]; at the outer side of the cell: extracellular (signal peptide) [PMID 18957862],  lipid modification as retention signal [PMID 18763711]
- oppB (BSU_11440): initiation of sporulation, competence development
   product: oligopeptide ABC transporter (permease)
   reaction: required for the uptake of quorum sensing peptides such as phrH [PMID 21908671]
   localization: cell membrane [PMID 10092453, 18763711]
- oppC (BSU_11450): initiation of sporulation, competence development
   product: oligopeptide ABC transporter (permease)
   reaction: required for the uptake of quorum sensing peptides such as phrH [PMID 21908671]
   localization: cell membrane [PMID 10092453]
- oppD (BSU_11460): initiation of sporulation, competence development
   product: oligopeptide ABC transporter (ATP-binding protein)
   reaction: required for the uptake of quorum sensing peptides such as phrH [PMID 21908671]
   localization: attached to the cell membrane (via oppB-oppC) [PMID 10092453]
- oppF (BSU_11470): initiation of sporulation, competence development
   product: oligopeptide ABC transporter (ATP-binding protein)
   reaction: required for the uptake of quorum sensing peptides such as phrH [PMID 21908671]
   localization: attached to the cell membrane (via oppB-oppC) [PMID 10092453]
- ykfD (BSU_13000): uptake of dipeptides
   product: dipeptide ABC transporter (permease)
   localization: attached to the cell membrane (via dppB-dppC) [PMID 10092453]
- opuAA (BSU_02980): compatible solute transport
   product: glycine betaine and arsenobetaine ABC transporter (ATP-binding protein)
   EC: 3.6.3.32
   reaction: uptake of glycine betaine and arsenobetaine [PMID 29159878]; uptake of dimethylglycine [PMID 24561588]; ATP + H2O + quaternary ammonium => ADP + H+ + phosphate + quaternary ammonium (according to UniProt)
   localization: associated to the membrane (via opuAB) [PMID 10092453]
- opuAB (BSU_02990): compatible solute transport
   product: glycine betaine and arsenobetaine ABC transporter (permease)
   reaction: uptake of glycine betaine and arsenobetaine [PMID 29159878]; uptake of dimethylglycine [PMID 24561588]
   localization: cell membrane [PMID 10092453, 18763711]
- opuAC (BSU_03000): compatible solute transport
   product: glycine betaine and arsenobetaine ABC transporter (binding protein)
   reaction: binding for subsequent uptake of glycine betaine and arsenobetaine [PMID 29159878, 24561588]; binding for subsequent uptake of dimethylglycine [PMID 24561588]
   localization: associated to the membrane (via opuAB) [PMID 10092453]
- opuBA (BSU_33730): compatible solute transport
   product: choline and arsenocholine ABC transporter (ATP-binding protein)
   reaction: uptake of choline and arsenocholine [PMID 29159878]
   localization: associated to the membrane (via opuBB-opuBD) [PMID 10092453]
- opuBB (BSU_33720): compatible solute transport
   product: choline and arsenocholine ABC transporter (membrane protein)
   reaction: uptake of choline and arsenocholine [PMID 29159878]
   localization: cell membrane [PMID 10092453]
- opuBC (BSU_33710): compatible solute transport
   product: choline and arsenocholine ABC transporter (binding protein)
   reaction: uptake of choline and arsenocholine [PMID 29159878]
   localization: associated to the membrane (via opuBB-opuBD) [PMID 10092453]; lipoprotein [PMID 10216873]
- opuCA (BSU_33830): compatible solute transport
   product: glycine betaine/carnitine/choline/arsenobetaine/arsenocholine ABC transporter (ATP-binding protein)
   reaction: uptake of glycine betaine, arsenocholine and arsenobetaine [PMID 29159878]
   effectors: binds c-di-AMP, which likely inhibits uptake activity [PMID 31061098]
   localization: associated to the membrane (via opuCB-opuCD) [PMID 10092453, 18763711]
- opuCB (BSU_33820): compatible solute transport
   product: glycine betaine/carnitine/choline/arsenobetaine/arsenocholine ABC transporter
   reaction: uptake of glycine betaine, arsenocholine and arsenobetaine [PMID 29159878]
   localization: cell membrane [PMID 10092453]
- opuCC (BSU_33810): compatible solute transport
   product: glycine betaine/carnitine/choline/arsenobetaine/arsenocholine ABC transporter (binding protein)
   reaction: uptake of glycine betaine, arsenocholine and arsenobetaine [PMID 29159878]
   localization: associated to the membrane (via opuCB-opuCD) [PMID 10092453]; lipoprotein [PMID 10216873]
- opuCD (BSU_33800): compatible solute transport
   product: glycine betaine/carnitine/choline/arsenobetaine/arsenocholine ABC transporter
   reaction: uptake of glycine betaine, arsenocholine and arsenobetaine [PMID 29159878]
   localization: cell membrane [PMID 10092453]
- fecC (BSU_07520): iron uptake
   product: iron/ citrate ABC transporter (binding protein)
   localization: associated to the membrane (via fecD-fecE) [PMID 10092453, 18763711]; extracellular (signal peptide) [PMID 18957862], lipid modification as retention signal
- fecD (BSU_07510): acquisition of iron
   product: iron/citrate ABC transporter (permease)
   localization: cell membrane [PMID 10092453]
- fecE (BSU_07500): iron uptake
   product: iron/citrate ABC transporter (permease)
   localization: cell membrane [PMID 10092453]
- fecF (BSU_07490): iron uptake
   product: iron/citrate ABC transporter (ATP-binding protein)
   EC: 3.6.3.-
   localization: associated to the membrane (via fecD-fecE) [PMID 10092453]
- feuA (BSU_01630): acquisition of iron
   product: ABC transporter for the siderophores Fe-enterobactin and Fe-bacillibactin (binding protein) [PMID 28283524]
   modification: FeuA is a lipoprotein with a N-acetyl-S-diacyl-glyceryl-cysteine structure  [PMID 22303020]
   localization: associated to the membrane (lipoprotein) [PMID 22303020]; extracellular (signal peptide) [PMID 18957862]
- feuB (BSU_01620): acquisition of iron
   product: ABC transporter for the siderophores Fe-enterobactin and Fe-bacillibactin (integral membrane protein)
   localization: cell membrane [PMID 10092453]
- feuC (BSU_01610): acquisition of iron
   product: ABC transporter for the siderophores Fe-enterobactin and Fe-bacillibactin (integral membrane protein)
   localization: cell membrane [PMID 10092453]
- fhuB (BSU_33310): siderophore uptake
   product: hydroxamate siderophore ABC transporter  (ferrichrome und ferrioxamine) (permease)
   localization: cell membrane (according to UniProt)
- fhuC (BSU_33290): siderophore uptake
   product: hydroxamate siderophore ABC transporter (ATP-binding protein) (ferrichrome und ferrioxamine)
   EC: 3.6.3.34
   reaction: ATP + H2O + Fe3+-hydroxamate complex-[hydroxamate-binding protein](Side 1) => ADP + phosphate + Fe3+-hydroxamate complex(Side 2) + [hydroxamate-binding protein] (according to UniProt)
   localization: cell membrane (according to UniProt)
- fhuD (BSU_33320): siderophore uptake
   product: hydroxamate siderophore ABC transporter (only ferrichrome) (binding protein)
   localization: cell membrane (according to Swiss-Prot),  extracellular (signal peptide) [PMID 18957862]
- fhuG (BSU_33300): siderophore uptake
   product: hydroxamate siderophore ABC transporter (ferrichrome und ferrioxamine) (permease)
   localization: cell membrane (according to UniProt)
- fpbN (BSU_03800): acquisition of iron
   product: petrobactin ABC transporter (permease)
   reaction: uptake of the siderophore petrobactin [PMID 19955416]
   localization: cell membrane [PMID 10092453]
- fpbO (BSU_03810): acquisition of iron
   product: petrobactin ABC transporter (permease)
   reaction: uptake of the siderophore petrobactin [PMID 19955416]
   localization: cell  membrane [PMID 10092453]
- fpbP (BSU_03820): acquisition of iron
   product: petrobactin ABC transporter (ATP-binding protein)
   reaction: uptake of the siderophore petrobactin [PMID 19955416]; Fe(III)-siderophore + ATP + H2O => Fe(III)-siderophore + ADP + H+ + phosphate (according to UniProt)
   localization: associated to the membrane (via fpbN-fpbO) [PMID 10092453]
- fpbQ (BSU_03830): acquisition of iron
   product: petrobactin ABC transporter (binding protein)
   reaction: uptake of the siderophore petrobactin [PMID 19955416]
   localization: associated to the membrane (via fpbN-fpbO) [PMID 10092453, 18763711]; extracellular (signal peptide) [PMID 18957862]
- yfhA (BSU_08460): acquisition of iron
   product: ABC transporter for the siderophore schizokinen and arthrobactin (permease)
   localization: cell membrane [PMID 10092453]
- yfiY (BSU_08440): acquisition of iron
   product: ABC transporter for the siderophore schizokinen and arthrobactin (binding protein)
   modification: phosphorylation on (Ser-290 OR Thr-302) [PMID 17218307]
   localization: associated to the membrane (via yfhA-yfiZ) [PMID 10092453, 18763711]; extracellular (signal peptide) [PMID 18957862]
- yfiZ (BSU_08450): acquisition of iron
   product: ABC transporter for the siderophore schizokinen and arthrobactin (permease)
   localization: cell membrane [PMID 10092453]
- yhfQ (BSU_10330): iron uptake
   product: iron/ citrate ABC transporter (solute-binding protein)
   localization: associated to the membrane (via fecD-fecE) [PMID 10092453, 18763711]
- yusV (BSU_32940): acquisition of iron
   product: ABC transporter for the siderophores Fe-enterobactin, Fe-bacillibactin, schizokinen and arthrobactin  (ATP-binding protein)
   reaction: ATPase for the feuA-feuB-feuC siderophore ABC transporter and for the yfhA-yfiY-yfiZ siderophore ABC transporter
   localization: associated to the membrane (via feuB-feuC and yfhA-yfiZ) [PMID 10092453]
- yxeB (BSU_39610): siderophore uptake
   product: hydroxamate siderophore ABC transporter
   localization: extracellular (signal peptide) [PMID 18957862]; membrane, lipid modification as retention signal [PMID 18763711]
- mntA (BSU_30770): manganese uptake
   product: manganese ABC transporter (binding protein)
   localization: cell membrane (according to Swiss-Prot),  extracellular lipoprotein (signal peptide) [PMID 18957862]
- mntB (BSU_30760): manganese uptake
   product: manganese ABC transporter (ATP-binding protein)
   localization: cell membrane (according to UniProt)
- mntC (BSU_30750): manganese uptake
   product: manganese ABC transporter (membrane protein)
   localization: cell membrane (according to UniProt)
- mntD (BSU_30740): manganese uptake
   product: manganese ABC transporter (permease)
   localization: cell membrane (according to UniProt)
- pstA (BSU_24970): high-affinity phosphate uptake
   product: phosphate ABC transporter (permease)
   localization: membrane protein [PMID 10092453]
- pstBA (BSU_24960): high-affinity phosphate uptake
   product: phosphate ABC transporter (ATP-binding protein)
   EC: 3.6.3.27
   reaction: ATP + H2O + phosphate => ADP + H+ + 2 phosphate (according to UniProt)
   localization: cell membrane (according to UniProt)
- pstBB (BSU_24950): high-affinity phosphate uptake
   product: phosphate ABC transporter (ATP-binding protein)
   EC: 3.6.3.27
   reaction: ATP + H2O + phosphate => ADP + H+ + 2 phosphate (according to UniProt)
- pstC (BSU_24980): high-affinity phosphate uptake
   product: phosphate ABC transporter (permease)
   localization: membrane protein [PMID 10092453]
- pstS (BSU_24990): high-affinity phosphate uptake
   product: phosphate ABC transporter (binding protein)
   modification: phosphorylated on ser/ thr/ tyr [PMID 16493705]
   localization: cell membrane (according to UniProt); extracellular (signal peptide) [PMID 18957862]
- ssuA (BSU_08840): sulfonate uptake
   product: aliphatic sulfonate ABC transporter (binding lipoprotein)
   localization: associated to the membrane (via ssuC) [PMID 10092453]
- ssuB (BSU_08830): sulfonate uptake
   product: aliphatic sulfonate ABC transporter (ATP-binding protein)
   localization: associated to the membrane (via ssuC) [PMID 10092453]
- ssuC (BSU_08850): sulfonate uptake
   product: aliphatic sulfonate ABC transporter (permease)
   localization: cell membrane [PMID 10092453]
- yvgL (BSU_33380): unknown
   product: ABC transporter (binding protein)
   localization: cell membrane (according to UniProt)
- yvgM (BSU_33390): unknown
   product: ABC transporter (permease)
   localization: cell membrane (according to UniProt)
- znuA (BSU_02850): zinc uptake
   product: ABC transporter for zinc (binding protein)
   localization: inner spore membrane [PMID 30602489, 26731423]
- znuB (BSU_02870): zinc uptake
   product: ABC transporter for zinc (permease)
   localization: cell membrane (according to UniProt)
- znuC (BSU_02860): zinc uptake
   product: ABC transporter for zinc (ATP-binding protein)
   EC: 3.6.3.-
   localization: cell membrane (according to UniProt)
- yvrA (BSU_33160): uptake of cobalamin
   product: ABC transporter (ATP binding domain)
- yvrB (BSU_33170): uptake of cobalamin
   product: ABC transporter (membrane domain)
   localization: cell membrane (according to UniProt)
- yvrC (BSU_33180): uptake of cobalamin
   product: ABC transporter (binding protein)
   localization: cell membrane (according to UniProt)

Parent categories: Cellular processes > Transporters > ABC transporters

Sub-categories: Uptake of carbon sources; Uptake of compatible solutes for osmoprotection; Uptake of iron/ siderophores; Uptake of ions; Uptake of amino acids; Uptake of peptides; Uptake of cofactors
